One subsystem of iCstr1054FB23 (BioModels MODEL2304270001), a genome-scale metabolic model of Corynebacterium striatum: 43 reactions and 37 genes.

1. Carbamoyl-phosphate synthase (glutamine-hydrolysing), EC 6.3.5.5
   2 ATP + L-Glutamine + H2O + Bicarbonate → 2 ADP + Carbamoyl phosphate + L-Glutamate + 2 H+ + Phosphate  (default)
   Genes: I6I11_02080 and I6I11_02085
   Rhea 18633, 18634; KEGG R00575; MetaNetX MNXR96485

2. Aspartate carbamoyltransferase, EC 2.1.3.2
   L-Aspartate + Carbamoyl phosphate → N-Carbamoyl-L-aspartate + H+ + Phosphate  (default)
   Genes: I6I11_02070
   Rhea 20013, 20014; KEGG R01397; MetaNetX MNXR96080

3. Dihydroorotase, EC 3.5.2.3
   (S)-Dihydroorotate + H2O ⇌ N-Carbamoyl-L-aspartate + H+  (default)
   Genes: I6I11_02075
   Rhea 24296, 24297; KEGG R01993; MetaNetX MNXR97428

4. Cytidylate kinase (CMP), EC 2.7.4.14, 2.7.4.25
   ATP + CMP ⇌ ADP + CDP  (default)
   Genes: I6I11_02720
   Rhea 11600, 11601; KEGG R00512; MetaNetX MNXR97047

5. Nucleoside-diphosphate kinase (ATP:CDP), EC 2.7.4.6
   ATP + CDP ⇌ ADP + CTP  (default)
   Genes: I6I11_05815
   Rhea 25237, 25238; KEGG R00570; MetaNetX MNXR101936

6. Nucleoside-triphosphatase (CTP), EC 3.6.1.15, 3.6.1.5
   CTP + H2O → CDP + H+ + Phosphate  (default)
   Genes: I6I11_13050 or I6I11_06315
   Rhea 29387, 29388; KEGG R00569; MetaNetX MNXR102045

7. Ribonucleoside-diphosphate reductase (CDP), EC 1.17.4.1
   CDP + Reduced thioredoxin → DCDP + H2O + Oxidized thioredoxin  (default)
   Genes: I6I11_08370 or I6I11_09110 or I6I11_05910 or I6I11_06395 or (I6I11_05920 and I6I11_06390) or (I6I11_06380 and I6I11_06390)
   KEGG R02024; MetaNetX MNXR104064

8. Cytidylate kinase (dCMP), EC 2.7.4.13, 2.7.4.14, 2.7.4.25
   ATP + DCMP ⇌ ADP + DCDP  (default)
   Genes: I6I11_02720
   Rhea 25094, 25095; KEGG R01665; MetaNetX MNXR97053

9. Nucleoside-diphosphate kinase (ATP:dCDP), EC 2.7.4.6
   ATP + DCDP ⇌ ADP + DCTP  (default)
   Genes: I6I11_05815
   Rhea 27678, 27679; KEGG R02326; MetaNetX MNXR101939

10. DCTP deaminase, EC 3.5.4.13
   DCTP + H2O + H+ → DUTP + Ammonium  (default)
   Genes: I6I11_07475
   Rhea 22680, 22681; KEGG R02325; MetaNetX MNXR97201

11. DUTP diphosphatase, EC 3.6.1.-, 3.6.1.23, 3.6.1.9
   DUTP + H2O → DUMP + H+ + Diphosphate  (default)
   Genes: I6I11_00560 or I6I11_03370
   Rhea 10248, 10249; KEGG R02100; MetaNetX MNXR97822

12. 5'-nucleotidase (dUMP), EC 3.1.3.5, 3.1.3.89
   DUMP + H2O → Deoxyuridine + Phosphate  (default)
   Genes: I6I11_09300
   Rhea 29355, 29356; KEGG R02102; MetaNetX MNXR102028

13. Thymidylate synthase, EC 2.1.1.45
   DUMP + 5,10-Methylenetetrahydrofolate → 7,8-Dihydrofolate + DTMP  (default)
   Genes: I6I11_13495
   Rhea 12104, 12105; KEGG R02101; MetaNetX MNXR104889

14. DTMP kinase, EC 2.7.4.12, 2.7.4.13, 2.7.4.9
   ATP + DTMP ⇌ ADP + DTDP  (default)
   Genes: I6I11_13000
   Rhea 13517, 13518; KEGG R02094; MetaNetX MNXR97804

15. Nucleoside-diphosphate kinase (ATP:dTDP), EC 2.7.4.6
   ATP + DTDP ⇌ ADP + DTTP  (default)
   Genes: I6I11_05815
   Rhea 27682, 27683; KEGG R02093; MetaNetX MNXR101937

16. Nucleoside triphosphate pyrophosphorylase (dttp), EC 3.6.1.19, 3.6.1.9
   DTTP + H2O → DTMP + H+ + Diphosphate  (default)
   Genes: I6I11_12355 or I6I11_00560
   Rhea 28534, 28535; KEGG R11323; MetaNetX MNXR97809

17. 5'-nucleotidase (dTMP), EC 3.1.3.35, 3.1.3.5, 3.1.3.89
   DTMP + H2O → Phosphate + Thymidine  (default)
   Genes: I6I11_09300
   Rhea 11080, 11081; KEGG R01569; MetaNetX MNXR102035

18. Thymidylate synthase (FAD dependent), EC 2.1.1.148
   DUMP + H+ + 5,10-Methylenetetrahydrofolate + NADPH → DTMP + NADP+ + 5,6,7,8-Tetrahydrofolate  (default)
   Genes: I6I11_03940
   Rhea 29043, 29044; KEGG R06613; MetaNetX MNXR104890

19. Nucleoside-diphosphate kinase (ATP:dUDP), EC 2.7.4.6
   ATP + DUDP ⇌ ADP + DUTP  (default)
   Genes: I6I11_05815
   Rhea 28582, 28583; KEGG R02331; MetaNetX MNXR101938

20. Nucleoside triphosphate pyrophosphorylase (dctp), EC 3.6.1.12, 3.6.1.65, 3.6.1.9
   DCTP + H2O → DCMP + H+ + Diphosphate  (default)
   Genes: I6I11_00560 or I6I11_01165 or I6I11_01980
   Rhea 22636, 22637; KEGG R01668; MetaNetX MNXR97203

21. Nucleoside triphosphate pyrophosphorylase (ctp), EC 3.6.1.65, 3.6.1.8, 3.6.1.9
   CTP + H2O → CMP + H+ + Diphosphate  (default)
   Genes: I6I11_00560 or I6I11_01165 or I6I11_01980
   Rhea 27762, 27763; KEGG R00515; MetaNetX MNXR102053

22. Ribonucleoside triphosphate reductase  CTP, EC 1.17.4.2
   CTP + Reduced thioredoxin → DCTP + H2O + Oxidized thioredoxin  (default)
   Genes: I6I11_11380 or I6I11_06395
   KEGG R02022; MetaNetX MNXR104076

23. Deoxycytidine deaminase, EC 3.5.4.5
   Deoxycytidine + H2O + H+ → Deoxyuridine + Ammonium  (default)
   Genes: I6I11_01745
   Rhea 13433, 13434; KEGG R02485; MetaNetX MNXR97207

24. Dihydropyrimidinase (5,6-dihydrouracil), EC 3.5.2.2
   5,6-dihydrouracil + H2O → N-Carbamoyl-beta-alanine + H+  (default)
   Rhea 16121, 16122; KEGG R02269; MetaNetX MNXR97432

25. Beta-ureidopropionase, EC 3.5.1.6
   N-Carbamoyl-beta-alanine + H2O + 2 H+ → Beta-Alanine + CO2 + Ammonium  (default)
   Genes: I6I11_07335
   Rhea 11184, 11185; KEGG R00905; MetaNetX MNXR96347

26. Dihydrouracil dehydrogenase (NADP), EC 1.3.1.2
   5,6-dihydrouracil + NADP+ ⇌ H+ + NADPH + Uracil  (default)
   Rhea 18093, 18094; KEGG R00978; MetaNetX MNXR97814

27. Uracil phosphoribosyltransferase, EC 2.4.2.9
   5-Phospho-alpha-D-ribose 1-diphosphate + Uracil → Diphosphate + UMP  (default)
   Genes: I6I11_12255 or I6I11_02065
   Rhea 13017, 13018; KEGG R00966; MetaNetX MNXR105142

28. 5'-nucleotidase (UMP), EC 3.1.3.5
   H2O + UMP → Phosphate + Uridine  (default)
   Genes: I6I11_09300 or I6I11_05130
   Rhea 29359, 29360; KEGG R00963; MetaNetX MNXR102032

29. Uridine hydrolase, EC 3.2.2.3
   H2O + Uridine → D-Ribose + Uracil  (default)
   Genes: I6I11_03450
   Rhea 15577, 15578; KEGG R01080; MetaNetX MNXR105161

30. UMP kinase, EC 2.7.4.14, 2.7.4.22, 2.7.4.4
   ATP + UMP ⇌ ADP + UDP  (default)
   Genes: I6I11_02720 and I6I11_04145
   Rhea 24400, 24401; KEGG R00158; MetaNetX MNXR105118

31. 5-Methylcytosine aminohydrolase, EC 3.5.4.1
   5-Methylcytosine + H2O + H+ → Ammonium + Thymine  (default)
   Genes: I6I11_09975
   Rhea 30759, 30760; KEGG R01411; MetaNetX MNXR101425

32. Nucleoside-diphosphate kinase (ATP:UDP), EC 2.7.4.6
   ATP + UDP ⇌ ADP + UTP  (default)
   Genes: I6I11_05815
   Rhea 25098, 25099; KEGG R00156; MetaNetX MNXR101935

33. CTP synthase  NH3, EC 6.3.4.2
   ATP + Ammonium + UTP → ADP + CTP + 2 H+ + Phosphate  (default)
   Genes: I6I11_04980
   Rhea 16597, 16598; KEGG R00571; MetaNetX MNXR96944

34. CTP synthase (glutamine), EC 6.3.4.2
   ATP + L-Glutamine + H2O + UTP → ADP + CTP + L-Glutamate + 2 H+ + Phosphate  (default)
   Genes: I6I11_04980
   Rhea 26426, 26427; KEGG R00573; MetaNetX MNXR96945

35. Nucleoside triphosphate pyrophosphorylase (utp), EC 3.6.1.8, 3.6.1.9
   H2O + UTP → H+ + Diphosphate + UMP  (default)
   Genes: I6I11_12355 or I6I11_00560
   Rhea 29395, 29396; KEGG R00662; MetaNetX MNXR102055

36. Ribonucleoside triphosphate reductase  UTP, EC 1.17.4.2
   Reduced thioredoxin + UTP → DUTP + H2O + Oxidized thioredoxin  (default)
   Genes: I6I11_11380 or I6I11_06395
   KEGG R02023; MetaNetX MNXR104079

37. 5'-nucleotidase (CMP), EC 3.1.3.5, 3.1.3.91
   CMP + H2O → Cytidine + Phosphate  (default)
   Genes: I6I11_05130
   Rhea 29367, 29368; KEGG R00511; MetaNetX MNXR102034

38. Cytidine deaminase, EC 3.5.4.5
   Cytidine + H2O + H+ → Ammonium + Uridine  (default)
   Genes: I6I11_01745
   Rhea 16069, 16070; KEGG R01878; MetaNetX MNXR97039

39. Cytidine hydrolase, EC 3.2.2.3, 3.2.2.8
   Cytidine + H2O → Cytosine + D-Ribose  (default)
   Genes: I6I11_03450
   Rhea 27958, 27959; KEGG R02137; MetaNetX MNXR97040

40. Cytosine deaminase, EC 3.5.4.1
   Cytosine + H2O + H+ → Ammonium + Uracil  (default)
   Genes: I6I11_09975
   Rhea 20605, 20606; KEGG R00974; MetaNetX MNXR96927

41. Orotidine-5'-phosphate decarboxylase, EC 4.1.1.23
   H+ + Orotidine 5'-phosphate → CO2 + UMP  (default)
   Genes: I6I11_02090
   Rhea 11596, 11597; KEGG R00965; MetaNetX MNXR102190

42. Orotate phosphoribosyltransferase, EC 2.4.2.10
   Orotidine 5'-phosphate + Diphosphate ⇌ Orotate + 5-Phospho-alpha-D-ribose 1-diphosphate  (default)
   Genes: I6I11_07285
   Rhea 10380, 10381; KEGG R01870; MetaNetX MNXR102231

43. Ribonucleoside-diphosphate reductase (UDP), EC 1.17.4.1
   Reduced thioredoxin + UDP → DUDP + H2O + Oxidized thioredoxin  (default)
   Genes: I6I11_08370 or I6I11_09110 or I6I11_05910 or I6I11_05920 or I6I11_06395 or (I6I11_05920 and I6I11_06390) or (I6I11_06380 and I6I11_06390)
   KEGG R02018; MetaNetX MNXR104066

Subsystem: Pyrimidine metabolism